This subsystem has been initially encoded by master:NeilJ_UCSD and master:MaryP_UCSD, whose contributions we gratefully acknowledge, as "Homofermentative_lactate_fermentation" and Heterofermentative_lactate_fermentation. It is currently curated by SelkovEE and SvetaG.

Three major types of lactate fermentations have been described: homofermentation, heterofermentation, and bifidum pathway (see attached diagrams). Homofermentation is associated with the Embden-Meyerhof glycolytic pathway (see the corresponding SS for details); heterofermentation uses the Pentose Phosphate pathway (see the corresponding SS). Theoretical ATP yield of homofermentation is 2 ATP molecules per glucose, the yield of heterofermentative pathway is 1 ATP per glucose. Bifidobacteria perform specific bifidum pathway with net gain of 2.5 ATP molecules per 1 glucose.

Although the presence of Xylulose-5-phosphate phosphoketolase is generally considered diagnostic for lactate heterofermentation pathway, in a few organisms containing XPK, no lactate dehydrogenase could be identified (variant code [9] - see below), hence apparently XPK activity is not necessarily associated with production of lactate.

The presence of Fructose-6-phosphate phosphoketolase enzymatic activity is characteristic for bifidum pathway. However, since no distinction between Fructose-6-phosphate phosphoketolase and Xylulose-5-phosphate phosphoketolase activities can be done currently based on protein sequence alone, and a single enzyme has been shown to catalyze both reactions in several species, all clear XPK/FPK homologs have been annotated as potentially capable of catalyzing both reactions - “Xylulose-5-phosphate phosphoketolase (EC 4.1.2.9); Fructose-6-phosphate phosphoketolase (EC 4.1.2.22)” probably leading to severe over-annotation. In an attempt to minimize the damage of it, the XPK/FPK homologs where FPK activity was experimentally demonstrated (in Bifidum species) or could be inferred from genome context (see below) were annotated “Xylulose-5-phosphate phosphoketolase (EC 4.1.2.9) / Fructose-6-phosphate phosphoketolase (EC 4.1.2.22)” with a slash “/”. Also, such organisms were assigned variant codes [_4]. In addition to Bifidobacteria these include Clostridium acetobutylicum and Streptococcus agalactiae where the absence of Glucose-6-phosphate 1-dehydrogenase (EC 1.1.1.49) and 6-phosphogluconate dehydrogenase, decarboxylating (EC 1.1.1.44) may necessitate FPK activity in XPK/FPK homolog.

Note, that no protein sequence has yet been associated with functional role of Lactate racemase (EC 5.1.2.1)

The roles "Acetaldehyde dehydrogenase (EC 1.2.1.10)" and "Alcohol dehydrogenase (EC 1.1.1.1)", although essential for ethanol fermentation, are treated here as "auxiliary", because they are notoriously difficult to curate: multiple paralogs of undetermined specificity are present in most genomes. As an attempt at preliminary disambiguation process, several subfamilies of AADH, unrelated to ethanol fermentation, are included in this SS as "auxiliary" roles, along with protein families they are functionally coupled with (which point to their substrate specificity)

Variant codes:

-1 = no lactate fermentation can be asserted in an organism

1 = organism is potentially capable of homofermentation, yielding lactate:
1.10 = lactate fermentation leading to production of L-lactose
1.20 = lactate fermentation leading to production of D-lactose
1.30 = lactate fermentation potentially leading to production of both stereoisomers

2 = organism is potentially capable of heterofermentation yielding:
2.1 = organism is potentially capable of heterofermentation yielding lactate and ethanol
2.2 = organism is potentially capable of heterofermentation yielding lactate and acetate
2.3 = organism is potentially capable of heterofermentation yielding lactate, acetate, and ethanol

4 = bifidum pathway

8 = XPK/FPK homolog is present, but the fate of Ac~P unclear (no ACK or PTA in an organism)

9.6 = XPK/FPK homolog is present, but no lactate dehydrogenase(s). Although the presence of Xylulose-5-phosphate phosphoketolase is generally considered diagnostic for lactate heterofermentation pathway, in a few organisms containing XPK, no lactate dehydrogenase could be identified (see below), hence apparently XPK activity is not necessarily associated with production of lactate.
9.5 = same as above, but no PTA can be asserted in the organism (significance not clear)




ScenarioInput CompoundsOutput CompoundsPaint on MapStatus in 240292.3



Pyruvate metabolism (link to KEGG)Glycolysis / Gluconeogenesis (link to KEGG)Pentose phosphate pathway (link to KEGG)Reactions not in Maps 
ReactionReactantsProductsIn ScenariosIn Organism

These are the curators' notes on the SEED subsystem Fermentations: Lactate.